TRPC7 (transient receptor potential cation channel, subfamily C, member 7)
Signalling relations curated in SPIKE. Organism: Homo sapiens.

Interacts with: MX1 (Y2H) [PMID 15757897, 17145710]